Pathway figure: Signaling pathway of cell proliferation inhibition under cordycepin stress
Paper: Apoptosis and inhibition of proliferation of cancer cells induced by cordycepin. XUEWEN TIAN, et al. Oncol Lett. 2015 Aug;10(2):595-599. PMC4509066, F1
Text mining of the figure suggests these Homo sapiens genes: CCND1, PRKAR1A, PRKACG, PRKAR1B, MYC, PRKACB, PRKACA, PRKAR2B, AKT1, PRKAR2A
